EC 3.1.1.4: phospholipase A2 (BRENDA) (part 8 of 22)
Reaction: phosphatidylcholine + H2O = 1-acylglycerophosphocholine + a carboxylate
Names used in Homo sapiens: LLPL [Burke 2009a]; Lpla2 [Burke 2009a, Hiraoka 2013]; lysophospholipase [Burke 2009a]; lysosomal PLA2 [Burke 2009a]; neuropathy target esterase [Burke 2009a]; secreted sPLA2 [Burke 2009a]; TTS-2.2 [Burke 2009a]; Group IIA phospholipase A2 [Monti 2009]; group IIA secretory phospholipase A2 [Monti 2009]; GIVA phospholipase A2 [Burke 2008]; group IVA cytosolic phospholipase A2 [Burke 2008, Tian 2008, Tucker 2009, Baskakis 2008, Gubern 2008]; group IVA phospholipase A2 [Burke 2008, Casas 2009]; phospholipase A2alpha [Tucker 2009, Duvernay 2015, Arnsmann 2017, Althaus 2016]; PLA2alpha [Tucker 2009]; secreted phospholipase A2 isozymes from groups A, B, D, E, F, V, and X [Oslund 2008]; secreted phospholipases A2 [Oslund 2008, Giannattasio 2009]; group IVA cPLA2 [Baskakis 2008]; group V secreted phospholipase A2 [Baskakis 2008]; group VIA calcium-independent phospholipase A [Baskakis 2008]; phospholipase A2 [Baskakis 2008, Judson 2009, Barbayianni 2009, Garcia-Garcia 2009, Burke 2009c]; PLA2 (a group IIA isozyme) [Souza 2008]; cPLA2-zeta2 [Giannattasio 2009]; GIIA [Giannattasio 2009]; GIID [Giannattasio 2009]; GIIE [Giannattasio 2009]; GIIF [Giannattasio 2009]; GIVA [Giannattasio 2009]; GIVF [Giannattasio 2009]; group IV cPLA2 [Giannattasio 2009]; group VIA cPLA2 [Giannattasio 2009]; GVIA [Giannattasio 2009]; GX [Giannattasio 2009]; GXIIA [Giannattasio 2009]; iPLA2 [Giannattasio 2009, Ayilavarapu 2010, Mouchlis 2015]; group IIA secretory PLA2 [Boukli 2008]; sPLA2 GIIA [Boukli 2008]; secretory Ca2+-dependent PLA2 [Chalbot 2009]; lipoprotein-associated phospholipase A2 (Lp-PLA2) [Garcia-Garcia 2009]; PAF-AH (Lp-PLA2) [Garcia-Garcia 2009]; platlet-activating factor acetylhydrolase (Lp-PLA2) [Garcia-Garcia 2009]; secreted PLA2 (sPLA2) [Garcia-Garcia 2009]; sPLA2-IIA (sPLA2) [Garcia-Garcia 2009]; type VIIA PLA2 (Lp-PLA2) [Garcia-Garcia 2009]; sPLA(2) [Dharmappa 2010]; GIIA sPLA2 [Mouchlis 2010]; Ca2+-independent phospholipase A2 [Ayilavarapu 2010]; cytosolic gIVaPLA2 [Meliton 2010]; cytosolic group IVa phospholipase A2 [Meliton 2010]; Ca2+ independent PLA2 (group VIA PLA2) [Burke 2009c]; cytosolic calcium-dependent PLA2 (GIVA PLA2) [Burke 2009c]; GIIA PLA2 [Burke 2009c]; GIVA PLA2 (cytosolic calcium-dependent PLA2) [Burke 2009c]; group IIA PLA2 [Burke 2009c]; group IVA PLA2 (cytosolic calcium-dependent PLA2) [Burke 2009c]; GVIA PLA2 [Burke 2009c]; GVIIA PLA2 (PAF acetyl hydrolase/oxidized lipid LpPLA2) [Burke 2009c]; PAF acetyl hydrolase/oxidized lipid LpPLA2 [Burke 2009c]
Names used in Homo sapiens: platelet activating factor acetyl hydrolase/oxidized lipid LpPLA2 (GVIIA PLA2) [Burke 2009c]; PLA2-V [Dreiseitel 2009]; secretory phospholipase A2 group IIA [Korotaeva 2010]; sPLA2(IIA) [Korotaeva 2010]; secreted group IID phospholipase A2 [Fonseca 2009]; sPLA2-IID [Fonseca 2009]; 1-CysPrx (a dual-function enzyme with peroxidase and acidic Ca2+-independent phospholipase A2 activities, also known as peroxiredoxin VI, non-selenium glutathione peroxidase, LTW4, antioxidant protein 2 (AOP2), Clara cell protein 26 (CC26) and p67phox binding protein) [Nevalainen 2010]; 1-cysteine peroxiredoxin (a dual-function enzyme with peroxidase and acidic Ca2+-independent phospholipase A2 activities) [Nevalainen 2010]; acidic Ca2+-independent phospholipase A2 [Nevalainen 2010]; cPLA2alpha (isoform) [Ghomashchi 2010]; cPLA2beta (isoform) [Ghomashchi 2010]; cPLA2delta (isoform) [Ghomashchi 2010]; cPLA2epsilon (isoform) [Ghomashchi 2010]; group IVB phospholipase A2 [Ghomashchi 2010]; A2-IIA [Madsen 2011]; Non-pancreatic secretory phospholipase A2 [Qiu 2013]; group IID secretory phospholipase A2 [Fonseca-Maldonado 2012]; PLA2G2D [Fonseca-Maldonado 2012]; lysosomal phospholipase A2 [Hiraoka 2013]; phospholipase A2 gamma [Xu 2012]; PLA2G4C [Xu 2012]; GIVD cPLA2delta [Wang 2016]; PLA2G4D [Wang 2016]; calcium-independent group VIA iPLA2 [Mouchlis 2015]; cytosolic group IVA cPLA2 [Mouchlis 2015]; Pla2g4a [Mouchlis 2015]; PLA2G6 [Mouchlis 2015]

Protein in Sus scrofa: studied in [Egger 1997, Franken 1992, Ghomashchi 1991, Romero 1987, Menashe 1986, Lichtenberg 1986, Hoffman 1983, Donne-Op den Kelder 1983, Dijkstra 1983, Hendrickson 1981, Slotboom 1978, Drenth 1976, Van Wezel 1975, Pieterson W.A.; Volwerk 1974, Nieuwenhuizen 1974, Volwerk 1974, Pieterson 1974, Rahman 1973, Nieuwenhuizen 1973, Yamaguchi 1973, Hanahan 1971, Thunissen 1993, Thunissen 1992, Burke 2009a, Zarai 2010]; studied in [Boukli 2008, Garcia-Garcia 2009, El Alaoui 2016]; PLA2G1B (P00592) [De Geus 1987, Boehl 2006, Pan 2007, Pan 2010, Karkabounas 2015, Dileep 2015]; commercial preparation [Yamazaki 2004]; PLA2G1B (P00592) (isoform IB PLA) [Yu 2005]; isozyme hGIB sPLA2 [Touaibia 2007]
Natural substrates and products in Sus scrofa: phospholipids + H2O -> ? [Egger 1997, Ghomashchi 1991, De Geus 1987, Donne-Op den Kelder 1983, Dijkstra 1983, Hendrickson 1981, Slotboom 1978, Drenth 1976, Van Wezel 1975, Pieterson W.A.; Volwerk 1974, Nieuwenhuizen 1974, Volwerk 1974, Pieterson 1974, Rahman 1973, Nieuwenhuizen 1973]; phospholipids + H2O -> ? (release of arachidonic acid: biosynthesis of leucotrienes, thromboxans and prostaglandins) [Franken 1992, Menashe 1986, Hoffman 1983]; phosphatidylcholine + H2O -> lysophosphatidylcholine + a fatty acid [Romero 1987, Hendrickson 1981]; phospholipids + H2O -> ? (aldosterone-dependent sodium transport) [Hoffman 1983]; phospholipids + H2O -> ? (cardiac contraction and excitation) [Hoffman 1983]; 1,2-diacyl-sn-glycero-3-phosphatide + H2O -> ? [Nieuwenhuizen 1974]; bile salt regulation of lipid metabolism via both activation and inhibition of PLA2, interaction and binding structure analysis, overview [Pan 2007]; the phospholipase A2 superfamily consists of many different groups of enzymes that catalyze the hydrolysis of the sn-2 ester bond in a variety of different phospholipids, products of the hydrolysis of the sn-2 ester bond of phospholipid are a free fatty acid and lysophospholipid [Burke 2009a]
Substrates and products in Sus scrofa: oxidized phosphatidylcholine + H2O -> lysophosphatidylcholine + fatty acid [Egger 1997]; phosphatidylcholine + H2O -> 1-acylglycerophosphocholine + fatty acid [Egger 1997, Romero 1987, Hoffman 1983, Hendrickson 1981, Rahman 1973, Hanahan 1971, Yu 2005]; 1,2-didecanoyl-sn-glycero-3-phosphocholine + H2O -> 1-decanoyl-sn-glycero-3-phosphocholine + decanoate [Franken 1992, Hendrickson 1981]; 1,2-didodecanoyl-sn-glycero-3-phosphocholine + H2O -> 1-decanoyl-sn-glycero-3-phosphocholine + decanoate [Franken 1992]; 1,2-diheptanoyl-sn-glycero-3-phophorylcholine + H2O -> 1-heptanoyl-sn-glycero-3-phophorylcholine + heptanoate [Franken 1992, Volwerk 1974, Pieterson 1974]; 1,2-diheptanoyl-sn-glycero-3-sulfate + H2O -> 1-heptanoyl-sn-glycero-3-sulfate + heptanoate [Franken 1992]; 1,2-dihexanoyl-sn-glycero-3-phosphocholine + H2O -> 1-hexanoyl-sn-glycero-3-phosphocholine + hexanoate [Franken 1992, Volwerk 1974]; 1,2-dilauroyl-sn-glycero-3-phosphocholine + H2O -> 1-lauroyl-sn-glycero-3-phosphocholine + laureate [Franken 1992]; 1,2-dimyristoyl-sn-phosphatidylcholine + H2O -> 1-myristoyl-phosphorylcholine + myristic acid [Franken 1992]; 1,2-dinonanoyl-sn-glycero-3-phosphocholine + H2O -> 1-nonanoyl-sn-glycero-3-phosphocholine + nonanoate [Franken 1992]; 1,2-dioctanoyl-sn-glycero-3-phosphocholine + H2O -> 1-octanoyl-sn-glycero-3-phosphocholine + octanoate [Franken 1992, Donne-Op den Kelder 1983, Volwerk 1974]; 1,2-dioctanoyl-sn-glycero-3-phosphoglycol + H2O -> 1-octanoyl-sn-glycero-3-phosphoglycol + octanoate [Franken 1992]; 1,2-dioleoyl-sn-phosphatidylcholine + H2O -> 1-oleoyl-sn-phosphatidylcholine + oleate [Franken 1992]; 1,2-dioleoyl-sn-phosphatidylethanolamine + H2O -> 1-oleoyl-sn-phosphatidylethanolamine + oleic acid [Franken 1992]; 1,2-dipalmitoyl-phosphatidylcholine + H2O -> 1-palmitoyl-glycerophosphorylcholine + palmitic acid [Franken 1992, Romero 1987, Menashe 1986, Lichtenberg 1986]; 1-acyl-2-linoleoyl-3-phosphoethanolamine + H2O -> 1-acyl-3-phosphoethanolamine + linolic acid [Franken 1992]; dioleoyl phosphatidylglycerol + H2O -> ? [Franken 1992]; 1,2-dimyristol-sn-glycero-phosphomethanol lithium salt + H2O -> myristic acid + 1-myristoyl-sn-glycerophosphomethanol [Ghomashchi 1991]; 1,2-dioctanoyl-sn-glycero-3-phosphocholine + H2O -> 1-octanoyl-sn-glycero-3-phosphocholine + octanoate (micellar substrate) [De Geus 1987]; dihexanoyl-dithio-phosphatidylcholine + H2O -> ? (proPLA2, monomeric substrate) [De Geus 1987]; 1,2-dipalmitoyl-phosphatidylcholine + H2O -> 1-palmitoyl-glycerophosphocholine + palmitic acid (1,2-dipalmitoyl-phosphatidylcholine, small unilamellar vesicles) [Menashe 1986]
Substrates and products in Sus scrofa: phosphatidic acid + H2O -> 1-acylglycerophosphate + fatty acid [Hendrickson 1981, Nieuwenhuizen 1974, Hanahan 1971]; phosphatidylglycerol + H2O -> 1-acylglycerol + fatty acid [Hendrickson 1981, Nieuwenhuizen 1974, Hanahan 1971]; 1-hexadecanoyl-2-9(cis)-octadecanoyl-rac-glycero-phosphorylcholine + H2O -> ? [Van Wezel 1975]; 1-palmitoyl-2-oleoylphosphatidylcholine + H2O -> 1-palmitoyl-glycerophosphocholine + oleic acid [Van Wezel 1975]; 1,2-diacyl-sn-glycero-3-phosphatide + H2O -> 1-acyl-sn-glycero-3-phosphatide + fatty acid [Nieuwenhuizen 1974]; 1,2-diacyl-sn-glycero-3-phosphorylcholine + H2O -> 1-acyl-sn-glycero-3-phosphorylcholine + fatty acid [Nieuwenhuizen 1974]; cardiolipin + H2O -> ? [Nieuwenhuizen 1974]; dioctanoyl phosphatidylcholine + H2O -> octanoyl phosphatidylcholine + octanoate [Volwerk 1974]; phosphatidylethanolamine + H2O -> 1-acylglycerophosphorylethanolamine + fatty acid [Rahman 1973, Hanahan 1971]; phosphatidylcholine + H2O -> 1-acylglycerophosphocholine + fatty acid (kinetic investigation of hydrophobic/hydrophilic effect in various W7O microemulsions, using isooctane as main solvents and alcohols from 1-butanol to 1-octanol as co-solvent) [Yamazaki 2004]; 1,2-dihexadecanoyl-rac-glycero-3-phosphorac-(1-glycerol) + H2O -> ? (pyrene-modified or unmodified phospholipid substrate) [Boehl 2006]; 1-hexadecanoyl-2-(1-pyrenedecanoyl)-sn-glycero-3-phosphogylcerol + H2O -> 1-hexadecanoyl-glycero-3-phosphoethanolamine + 1-pyrenedecanoate [Boehl 2006]; (+/-)-3-O-(4-cyanomethylphenyl)-1,2-O-di-n-heptylglycerol + H2O -> ? [Touaibia 2007]; (+/-)-3-O-(4-hydroxymethylphenyl)-1,2-O-di-n-heptylglycerol + H2O -> ? [Touaibia 2007]; 1-palmitoyl-2-(10-pyrenyldecanoyl)-sn-glycero-3-phosphate + H2O -> 10-pyrenyldecanoic acid + 1-palmitoyl-sn-glycero-3-phosphate [Boukli 2008]
Metals and ions in Sus scrofa: Ca2+ [Franken 1992, Ghomashchi 1991, Van Wezel 1975, Nieuwenhuizen 1974, Pieterson 1974, Rahman 1973, Hanahan 1971]; Ca2+ (PLA2-binding is Ca2+-independent, PLA2-activation requires Ca2+) [Romero 1987, Menashe 1986, Lichtenberg 1986]; Ca2+ (two Ca2+ binding sites, first Ca2+ is strongly bound and essential for enzyme activity, the second binds more weakly and improves the enzymes affinity for lipid-water interfaces) [Donne-Op den Kelder 1983, Slotboom 1978]; Ca2+ (two Ca2+ binding sites, first Ca2+ is strongly bound and essential for enzyme activity, the second binds more weakly and stabilizes interaction of two enzymes in crystal structure) [Dijkstra 1983]; Ca2+ (Ca2+ required for crystallisation) [Drenth 1976]; Ba2+ (prevents p-bromophenacyl bromide inactivation) [Pieterson W.A.; Volwerk 1974, Volwerk 1974]; Ba2+ (diminishes susceptibility to trypsin attack) [Pieterson W.A.; Volwerk 1974]; Ca2+ (prevents p-bromophenacyl bromide inactivation) [Pieterson W.A.; Volwerk 1974, Volwerk 1974]; Ca2+ (diminishes susceptibility to trypsin attack) [Pieterson W.A.; Volwerk 1974]; Ca2+ (only one Ca2+-binding site) [Pieterson W.A.; Volwerk 1974]; Sr2+ (diminishes susceptibility to trypsin attack and prevents p-bromophenacyl bromide inactivation) [Pieterson W.A.; Volwerk 1974]; Ca2+ (required) [Boehl 2006]; Ca2+ (required by sPLA2) [Burke 2009a]
Activators (+) in Sus scrofa: reaction products like palmitoylphosphatidylcholine + palmitic acid do not have an activating effect under all experimental conditions, not essential [Menashe 1986, Lichtenberg 1986]; mixed micelle required to bind to the enzyme before the substrate, not altered by reaction [Hoffman 1983]; 3,5-Dibromosalicylate (enhanced enzyme penetration, activation above the normal cutoff pressure of PLA2) [Hendrickson 1981]; 3,5-diiodosalicylate (enhanced enzyme penetration, activation above the normal cutoff pressure of PLA2) [Hendrickson 1981]; Acetyl salicylate (enhanced enzyme penetration, activation above the normal cutoff pressure of PLA2) [Hendrickson 1981]; Dicetyl phosphate (enhanced enzyme penetration, activation above the normal cutoff pressure of PLA2) [Hendrickson 1981]; salicylic acid (enhanced enzyme penetration, activation above the normal cutoff pressure of PLA2) [Hendrickson 1981]; cholate (bile salt regulation of lipid metabolism via both activation and inhibition of PLA2, interaction and binding structure analysis, overview) [Pan 2007]; glycochenodeoxycholate (bile salt regulation of lipid metabolism via both activation and inhibition of PLA2, interaction and binding structure analysis, overview) [Pan 2007]; glycocholate (bile salt regulation of lipid metabolism via both activation and inhibition of PLA2, interaction and binding structure analysis, overview) [Pan 2007]; taurochenodeoxycholate (bile salt regulation of lipid metabolism via both activation and inhibition of PLA2, interaction and binding structure analysis, overview) [Pan 2007]; taurocholate (bile salt regulation of lipid metabolism via both activation and inhibition of PLA2, interaction and binding structure analysis, overview) [Pan 2007]
Inhibitors (-) in Sus scrofa: EDTA [Franken 1992, Rahman 1973, Hanahan 1971]; p-bromophenacyl bromide [Franken 1992, Slotboom 1978, Drenth 1976, Pieterson W.A.; Volwerk 1974, Volwerk 1974, Pieterson 1974]; 1-hexadecyl-3-trifluoroethylglycero-sn-2-phosphomethanol (MJ33, competitive inhibitor) [Ghomashchi 1991]; manoalogue (synthetic analogue of the sea sponge-derived manoalide, time dependent irreversible loss of activity: modification of lysine residues) [Ghomashchi 1991]; omega-bromo-4-nitroacetophenone [Ghomashchi 1991]; 1,2-dipalmitoyl-phosphatidylcholine (large unilamellar vesicles, inhibits hydrolysis of 1,2-dipalmitoyl-phosphatidylcholine small unilamellar vesicles) [Lichtenberg 1986]; 1,2-Didecanoin (inhibition below the normal cutoff pressure of PLA2) [Hendrickson 1981]; 3,5-Dibromosalicylate (inhibition below the normal cutoff pressure of PLA2) [Hendrickson 1981]; 3,5-diiodosalicylate (inhibition below the normal cutoff pressure of PLA2) [Hendrickson 1981]; Acetyl salicylate (inhibition below the normal cutoff pressure of PLA2) [Hendrickson 1981]; Dicetyl phosphate (inhibition below the normal cutoff pressure of PLA2) [Hendrickson 1981]; N-dodecyl-N,N-dimethyl-3-aminopropanesulfonate [Hendrickson 1981]; N-tetradecyl-N,N-dimethyl-3-aminopropanesulfonate [Hendrickson 1981]; salicylic acid (inhibition below the normal cutoff pressure of PLA2) [Hendrickson 1981]; 1-bromo-2-octanone [Slotboom 1978]; Ba2+ [Slotboom 1978, Hanahan 1971]; Sr2+ (competitive inhibition) [Slotboom 1978, Pieterson W.A.; Volwerk 1974, Nieuwenhuizen 1974]; Ba2+ (competitive inhibition) [Pieterson W.A.; Volwerk 1974, Nieuwenhuizen 1974, Volwerk 1974]; 1-sn-phosphoglycerides [Nieuwenhuizen 1974]; Cd2+ [Hanahan 1971]; Pb2+ [Hanahan 1971]; Guanidine HCl [Thunissen 1993, Thunissen 1992]; 1-hexadecyl-3-(trifluoroethyl)-sn-glycero-2-phosphomethanol (i.e. MJ33) [Yu 2005]; aristolochic acid [Boehl 2006]; epigallocatechin is a poor inhibitor [Boehl 2006]; quercetin [Boehl 2006]; quercetin-3-beta-D-glucoside [Boehl 2006]; (+-)-3-O-[4-(4,5-dihydro-5-oxo-1,2,4-4H-oxadiazol-3-yl)phenyl]-2-O-tetradecyl-1-O-triphenylmethylglycerol [Touaibia 2007]; 3,3'-[[2-(pentyloxy)propane-1,3-diyl]bis(oxybenzene-4,1-diylethane-2,1-diyl)]bis(1,2,4-oxadiazol-5(4H)-one) [Touaibia 2007]; 3,3'-[[2-(tetradecyloxy)propane-1,3-diyl]bis(oxybenzene-4,1-diylethane-2,1-diyl)]bis(1,2,4-oxadiazol-5(4H)-one) [Touaibia 2007]; 3,3'-[[2-(tetradecyloxy)propane-1,3-diyl]bis(oxybenzene-4,1-diylmethanediyl)]bis(1,2,4-oxadiazol-5(4H)-one) [Touaibia 2007]
Inhibitors (-) in Sus scrofa: 3,3'-[[3-(tetradecyloxy)propane-1,2-diyl]bis(oxybenzene-4,1-diylethane-2,1-diyl)]bis(1,2,4-oxadiazol-5(4H)-one) [Touaibia 2007]; 3,3'-[[3-(tetradecyloxy)propane-1,2-diyl]bis(oxybenzene-4,1-diylmethanediyl)]bis(1,2,4-oxadiazol-5(4H)-one) [Touaibia 2007]; 3-[4-[3-(4-butylphenoxy)-2-(tetradecyloxy)propoxy]benzyl]-1,2,4-oxadiazol-5(4H)-one [Touaibia 2007]; 3-[4-[3-(4-methylphenoxy)-2-(tetradecyloxy)propoxy]benzyl]-1,2,4-oxadiazol-5(4H)-one [Touaibia 2007]; 3-[4-[3-(decyloxy)-2-(tetradecyloxy)propoxy]benzyl]-1,2,4-oxadiazol-5(4H)-one [Touaibia 2007]; 3-[4-[3-(diphenylmethoxy)-2-(tetradecyloxy)propoxy]benzyl]-1,2,4-oxadiazol-5(4H)-one [Touaibia 2007]; 3-[4-[3-(pentyloxy)-2-(tetradecyloxy)propoxy]benzyl]-1,2,4-oxadiazol-5(4H)-one [Touaibia 2007]; 3-[4-[3-ethoxy-2-(tetradecyloxy)propoxy]benzyl]-1,2,4-oxadiazol-5(4H)-one [Touaibia 2007]; Me-Indoxam [Touaibia 2007]; inhibitor screening, overview, inhibitory potency of 3-[4-[3-ethoxy-2-(tetradecyloxy)propoxy]benzyl]-1,2,4-oxadiazol-5(4H)-one derivatives, overview [Touaibia 2007]; cholate (bile salt regulation of lipid metabolism via both activation and inhibition of PLA2, interaction and binding structure analysis, overview) [Pan 2007]; glycochenodeoxycholate (bile salt regulation of lipid metabolism via both activation and inhibition of PLA2, interaction and binding structure analysis, overview) [Pan 2007]; glycocholate (bile salt regulation of lipid metabolism via both activation and inhibition of PLA2, interaction and binding structure analysis, overview) [Pan 2007]; MJ33 (i.e. 1-hexadecyl-3-(trifluoroethyl)-rac-glycero-2-phosphomethanol, an active-site-directed tetrahedral mimic) [Pan 2007]; taurochenodeoxycholate (bile salt regulation of lipid metabolism via both activation and inhibition of PLA2, interaction and binding structure analysis, overview) [Pan 2007]; taurocholate (bile salt regulation of lipid metabolism via both activation and inhibition of PLA2, interaction and binding structure analysis, overview) [Pan 2007]; 3-(2-[4-[(4-tetradecylpiperazin-1-yl)carbonyl]phenyl]ethyl)-1,2,4-oxadiazol-5(4H)-one [Boukli 2008]; 3-(3-[4-[(4-tetradecylpiperazin-1-yl)carbonyl]phenyl]propyl)-1,2,4-oxadiazol-5(4H)-one [Boukli 2008]; 3-[4-(4-hexadecylpiperazin-1-yl)benzyl]-1,2,4-oxadiazol-5(4H)-one [Boukli 2008]; 3-[4-(4-octadecylpiperazin-1-yl)benzyl]-1,2,4-oxadiazol-5(4H)-one [Boukli 2008]; 3-[4-(4-tetradecylpiperazin-1-yl)benzyl]-1,2,4-oxadiazol-5(4H)-one [Boukli 2008]; 3-[4-(tetradecyloxy)benzyl]-1,2,4-oxadiazol-5(4H)-one [Boukli 2008]
Inhibitors (-) in Sus scrofa: 3-[4-[(4-docosylpiperazin-1-yl)carbonyl]benzyl]-1,2,4-oxadiazol-5(4H)-one [Boukli 2008]; 3-[4-[(4-hexadecylpiperazin-1-yl)carbonyl]benzyl]-1,2,4-oxadiazol-5(4H)-one [Boukli 2008]; 3-[4-[(4-hexadecylpiperazin-1-yl)carbonyl]phenyl]-1,2,4-oxadiazol-5(4H)-one [Boukli 2008]; 3-[4-[(4-hexadecylpiperazin-1-yl)methyl]benzyl]-1,2,4-oxadiazol-5(4H)-one [Boukli 2008]; 3-[4-[(4-hexadecylpiperazin-1-yl)methyl]phenyl]-1,2,4-oxadiazol-5(4H)-one [Boukli 2008]; 3-[4-[(4-icosylpiperazin-1-yl)carbonyl]benzyl]-1,2,4-oxadiazol-5(4H)-one [Boukli 2008]; 3-[4-[(4-octadecylpiperazin-1-yl)carbonyl]benzyl]-1,2,4-oxadiazol-5(4H)-one [Boukli 2008]; 3-[4-[(4-octadecylpiperazin-1-yl)carbonyl]phenyl]-1,2,4-oxadiazol-5(4H)-one [Boukli 2008]; 3-[4-[(4-octadecylpiperazin-1-yl)methyl]benzyl]-1,2,4-oxadiazol-5(4H)-one [Boukli 2008]; 3-[4-[(4-octadecylpiperazin-1-yl)methyl]phenyl]-1,2,4-oxadiazol-5(4H)-one [Boukli 2008]; 3-[4-[(4-tetradecylpiperazin-1-yl)carbonyl]benzyl]-1,2,4-oxadiazol-5(4H)-one [Boukli 2008]; 3-[4-[(4-tetradecylpiperazin-1-yl)carbonyl]phenyl]-1,2,4-oxadiazol-5(4H)-one [Boukli 2008]; 3-[4-[(4-tetradecylpiperazin-1-yl)methyl]benzyl]-1,2,4-oxadiazol-5(4H)-one [Boukli 2008]; 3-[4-[(4-tetradecylpiperazin-1-yl)methyl]phenyl]-1,2,4-oxadiazol-5(4H)-one [Boukli 2008]; LY311727 [Boukli 2008]; novel potent piperazinic derivatives that show improved anti-PLA2 activity with a high selectivity for human GIIA versus porcine GIB PLA2s compared to the reference compound of LY311727 and that are more active than reference compound II [Boukli 2008]; darapladib (reduces development of advanced coronary atherosclerosis in diabetic and hypercholesterolemic swine, specifically reduces plaque area and necrotic core area and medial destruction, resulting in fewer lesions with an unstable phenotype) [Garcia-Garcia 2009]; rilapladib [Garcia-Garcia 2009]; aspirin [Dileep 2015]; gallic acid (inhibitory in micromolar concentrations) [Dileep 2015]; protocatechuic acid (inhibitory in micromolar concentrations) [Dileep 2015]; syringic acid (inhibitory in micromolar concentrations) [Dileep 2015]; vanillic acid (inhibitory in micromolar concentrations) [Dileep 2015]
Ki in Sus scrofa: 0.00095 mM for gallic acid (pH 8.5, 37°C) [Dileep 2015]; 0.00129 mM for protocatechuic acid (pH 8.5, 37°C) [Dileep 2015]; 0.00171 mM for syringic acid (pH 8.5, 37°C) [Dileep 2015]; 0.00232 mM for vanillic acid (pH 8.5, 37°C) [Dileep 2015]; 0.00827 mM for aspirin (pH 8.5, 37°C) [Dileep 2015]

References:
[Egger 1997] Egger, D.; Wehtje, E.; Adlercreutz, P. Characterization and optimation of phospholipase A2 catalyzed synthesis of phosphatidylcholine (1997), Biochim. Biophys. Acta, 1343, 76-84.
[Franken 1992] Franken, P.A.; van den Berg, L.; Huang, J.; Gunyuzlu, P.; Lugtigheid, R.B.; Verheij, H.M.; de Haas, G.H. Purification and characterization of a mutant human platelet phospholipase A2 expressed in Escherichia coli (1992), Eur. J. Biochem., 203, 89-98.
[Ghomashchi 1991] Ghomashchi, F.; Yu, B.Z.; Mihelich, E.D.; Jain, M.K.; Gelb, M.H. Kinetic characterization of phospholipase A2 modified by manoalogue (1991), Biochemistry, 30, 9559-9569.
[De Geus 1987] De Geus, P.; van den Bergh, C.J.; Kuipers, O.; Verheij, H.M.; Hockstra, W.P.M.; de Haas, G.H. Expression of porcine pancreatic phospholipase A2. Generation of active enzyme by sequence-specific cleavage of a hybrid protein from Escherichia coli (1987), Nucleic Acids Res., 15, 3743-3759.
[Romero 1987] Romero, G.; Thompson, K.; Biltonen, R.L. The activation of porcine pancreatic phospholipase A2 by dipalmitoylphosphatidylcholine large unilamellar vesicles (1987), J. Biol. Chem., 262, 13476-13482.
[Menashe 1986] Menashe, M. Hydrolysis of dipalmitoylphosphatidylcholine small unilamellar vesicles by porcine pancreatic phospholipase A2 (1986), J. Biol. Chem., 261, 5328-5333.
[Lichtenberg 1986] Lichtenberg, D.; Romero, G.; Menashe, M.; Biltonen, R.L. Hydrolysis of dipalmitoylphosphatidylcholine large unilamellar vesicles by porcine pancreatic phospholipase A2 (1986), J. Biol. Chem., 261, 5334-5340.
[Hoffman 1983] Hoffman, W.J.; Vahey, M.; Hajdu, J. Pancreatic porcine phospholipase A2 catalyzed hydrolysis of phosphatidylcholine in lecithin-bile salt mixed micelles: Kinetic studies in a lecithin-sodium cholate system (1983), Arch. Biochem. Biophys., 221, 361-370.
[Donne-Op den Kelder 1983] Donne-Op den Kelder, G.M.; de Haas, G.H.; Egmond, M.R. Localization of the second calcium ion binding site in porcine and equine phospholipase A2 (1983), Biochemistry, 22, 2470-2478.
[Dijkstra 1983] Dijkstra, B.W.; Renetseder, R.; Kalk, K.H.; Hol, W.G.J.; Drenth, J. Structure of porcine pancreatic phospholipase A2 at 2.6 A resolution and comparison with bovine phospholipase A2 (1983), J. Mol. Biol., 168, 163-179.
[Hendrickson 1981] Hendrickson, H.S.; Trygstad, W.M.; Loftness, T.L.; Sailer, S.L. Phospholipase A2 activity on mixed lipid monolayers: Activation of phospholipase A2 from porcine pancreas and Crotalus adamanteus by anionic and neutral amphophiles (1981), Arch. Biochem. Biophys., 212, 508-514.
[Slotboom 1978] Slotboom, A.J.; Jansen, E.H.J.M.; Vlijm, H.; Pattus, F.; de Araujo, P.S.; de Haas, G.H. Ca2+ binding to porcine pancreatic phospholipase A2 and its function in enzyme-lipid interaction (1978), Biochemistry, 17, 4593-4600.
[Drenth 1976] Drenth, J.; Enzing, C.M.; Kalk, K.H.; Vessies, J.C.A. Structure of porcine pancreatic phospholipase A2 (1976), Nature, 264, 373-377.
[Van Wezel 1975] Van Wezel, F.M.; de Haas, G.H. Phospholipase A2 isoenzyme from porcine pancreas. Purification and some properties (1975), Biochim. Biophys. Acta, 410, 299-309.
[Pieterson W.A.; Volwerk 1974] Pieterson W.A.; Volwerk, J.J.; de Haas, G.H. Interaction of phospholipase A2 and its zymogen with divalent metal ions (1974), Biochemistry, 13, 1439-1445.
[Nieuwenhuizen 1974] Nieuwenhuizen, W.; Kunze, H.; de Haas, G.H. Phospholipase A2 (phosphatide acylhydrolase, EC 3.1.1.4) from porcine pancreas (1974), Methods Enzymol., 32, 147-154.
[Volwerk 1974] Volwerk, J.J.; Pieterson, W.A.; de Haas, G.H. Histidine at the active site of phospholipase A2 (1974), Biochemistry, 13, 1446-1454.
[Pieterson 1974] Pieterson, W.A.; Vidal, J.C.; Volwerk, J.J.; de Haas, G.H. Zymogen-catalyzed hydrolysis of monomeric substrates and the presence of a recognition site for lipid-water interfaces in phospholipase A2 (1974), Biochemistry, 13, 1455-1460.
[Rahman 1973] Rahman, Y.E.; Cerny, E.A.; Peraino, C. Purification and some properties of rat spleen phospholipase A (1973), Biochim. Biophys. Acta, 321, 526-535.
[Nieuwenhuizen 1973] Nieuwenhuizen, W.; Steenbergh, P.; de Haas, G.H. The isolation and properties of two phospholipases A2 from porcine pancreas (1973), Eur. J. Biochem., 40, 1-7.
[Yamaguchi 1973] Yamaguchi, T.; Okawa, Y.; Sakaguchi, K. Two thermostable phospholipases A in porcine pancreas (1973), J. Biochem., 73, 187-190.
[Hanahan 1971] Hanahan, D.J. Phospholipases (1971), The Enzymes, 3rd Ed. (Boyer, P. D. , ed. ), 5, 71-85.
[Thunissen 1993] Thunissen, M.M.; Franken, P.A.; de Haas, G.H.; Drenth, J.; Kalk, K.H.; Verheij, H.M.; Dijkstra, B.W. Crystal structure of a porcine pancreatic phospholipase A2 mutant. A large conformational change caused by the F63V mutant (1993), J. Mol. Biol., 232, 839-855.
[Thunissen 1992] Thunissen, M.M.; Franken, P.A.; de Haas, G.H.; Drenth, J.; Kalk, K.H.; Verheij, H.M.; Dijkstra, B.W. Site-directed mutagenesis and X-ray crystallography of two phospholipase A2 mutants: Y52F and Y73F (1992), Protein Eng., 5, 597-603.
[Yamazaki 2004] Yamazaki, K.; Imai, M.; Suzuki, I. Soybean lecithin hydrolysis using hog pancreas phospholipase A2 influenced by the hydrophobic character of W/O microemulsion systems (2004), Biochem. Eng. J., 19, 171-179.
[Yu 2005] Yu, B.Z.; Pan, Y.H.; Janssen, M.J.; Bahnson, B.J.; Jain, M.K. Kinetic and structural properties of disulfide engineered phospholipase A2: insight into the role of disulfide bonding patterns (2005), Biochemistry, 44, 3369-3379.
[Boehl 2006] Boehl, M.; Ketscher, L.; Tietboehl, C.; Gutzeit, H.O. Phospholipase A2 inhibition at different substrate concentrations (2006), Anal. Biochem., 359, 280-282.
[Touaibia 2007] Touaibia, M.; Djimde, A.; Cao, F.; Boilard, E.; Bezzine, S.; Lambeau, G.; Redeuilh, C.; Lamouri, A.; Massicot, F.; Chau, F.; Dong, C.Z.; Heymans, F. Inhibition of secreted phospholipase A2. 4-glycerol derivatives of 4,5-dihydro-3-(4-tetradecyloxybenzyl)-1,2,4-4H-oxadiazol-5-one with broad activities (2007), J. Med. Chem., 50, 1618-1626.
[Pan 2007] Pan, Y.H.; Bahnson, B.J. Structural basis for bile salt inhibition of pancreatic phospholipase A2 (2007), J. Mol. Biol., 369, 439-450.
[Burke 2009a] Burke, J.E.; Dennis, E.A. Phospholipase A2 biochemistry (2009), Cardiovasc. Drugs Ther., 23, 49-59.
[Monti 2009] Monti, M.C.; Casapullo, A.; Cavasotto, C.N.; Tosco, A.; Dal Piaz, F.; Ziemys, A.; Margarucci, L.; Riccio, R. The binding mode of petrosaspongiolide M to the human group IIA phospholipase A2: exploring the role of covalent and noncovalent interactions in the inhibition process (2009), Chemistry, 15, 1155-1163.
[Burke 2008] Burke, J.E.; Hsu, Y.H.; Deems, R.A.; Li, S.; Woods, V.L.; Dennis, E.A. A phospholipid substrate molecule residing in the membrane surface mediates opening of the lid region in group IVA cytosolic phospholipase A2 (2008), J. Biol. Chem., 283, 31227-31236.
[Tian 2008] Tian, W.; Wijewickrama, G.T.; Kim, J.H.; Das, S.; Tun, M.P.; Gokhale, N.; Jung, J.W.; Kim, K.P.; Cho, W. Mechanism of regulation of group IVA phospholipase A2 activity by Ser727 phosphorylation (2008), J. Biol. Chem., 283, 3960-3971.
[Tucker 2009] Tucker, D.E.; Ghosh, M.; Ghomashchi, F.; Loper, R.; Suram, S.; St John, B.; Girotti, M.; Bollinger, J.G.; Gelb, M.H.; Leslie, C.C. Role of phosphorylation and basic residues in the catalytic domain of cytosolic phospholipase A2alpha in regulating interfacial kinetics and binding and cellular function (2009), J. Biol. Chem., 284, 9596-9611.
[Oslund 2008] Oslund, R.C.; Cermak, N.; Gelb, M.H. Highly specific and broadly potent inhibitors of mammalian secreted phospholipases A2 (2008), J. Med. Chem., 51, 4708-4714.
[Baskakis 2008] Baskakis, C.; Magrioti, V.; Cotton, N.; Stephens, D.; Constantinou-Kokotou, V.; Dennis, E.A.; Kokotos, G. Synthesis of polyfluoro ketones for selective inhibition of human phospholipase A2 enzymes (2008), J. Med. Chem., 51, 8027-8037.
[Souza 2008] Souza, A.D.; Rodrigues-Filho, E.; Souza, A.Q.; Pereira, J.O.; Calgarotto, A.K.; Maso, V.; Marangoni, S.; Da Silva, S.L. Koninginins, phospholipase A2 inhibitors from endophytic fungus Trichoderma koningii (2008), Toxicon, 51, 240-250.
[Zarai 2010] Zarai, Z.; Bacha, A.B.; Horchani, H.; Bezzine, S.; Zouari, N.; Gargouri, Y.; Mejdoub, H. A novel hepatopancreatic phospholipase A2 from Hexaplex trunculus with digestive and toxic activities (2010), Arch. Biochem. Biophys., 494, 121-129.
[Judson 2009] Judson, B.L.; Brown, W.J. Assembly of an intact Golgi complex requires phospholipase A2 (PLA2) activity, membrane tubules, and dynein-mediated microtubule transport (2009), Biochem. Biophys. Res. Commun., 389, 473-477.
[Giannattasio 2009] Giannattasio, G.; Lai, Y.; Granata, F.; Mounier, C.M.; Nallan, L.; Oslund, R.; Leslie, C.C.; Marone, G.; Lambeau, G.; Gelb, M.H.; Triggiani, M. Expression of phospholipases A2 in primary human lung macrophages: role of cytosolic phospholipase A2-alpha in arachidonic acid release and platelet activating factor synthesis (2009), Biochim. Biophys. Acta, 1791, 92-102.
[Pan 2010] Pan, Y.H.; Bahnson, B.J. Structure of a premicellar complex of alkyl sulfates with the interfacial binding surfaces of four subunits of phospholipase A2 (2010), Biochim. Biophys. Acta, 1804, 1443-1448.
[Boukli 2008] Boukli, L.; Touaibia, M.; Meddad-Belhabich, N.; Djimde, A.; Park, C.; Kim, J.; Yoon, J.; Lamouri, A.; Heymans, F. Design of new potent and selective secretory phospholipase A2 inhibitors. Part 5: Synthesis and biological activity of 1-alkyl-4-[4,5-dihydro-1,2,4-[4H]-oxadiazol-5-one-3-ylmethylbenz-4'-yl(oyl)] piperazines (2008), Bioorg. Med. Chem., 16, 1242-1253.
[Barbayianni 2009] Barbayianni, E.; Stephens, D.; Grkovich, A.; Magrioti, V.; Hsu, Y.H.; Dolatzas, P.; Kalogiannidis, D.; Dennis, E.A.; Kokotos, G. 2-Oxoamide inhibitors of phospholipase A2 activity and cellular arachidonate release based on dipeptides and pseudodipeptides (2009), Bioorg. Med. Chem., 17, 4833-4843.
[Chalbot 2009] Chalbot, S.; Zetterberg, H.; Blennow, K.; Fladby, T.; Grundke-Iqbal, I.; Iqbal, K. Cerebrospinal fluid secretory Ca2+-dependent phospholipase A2 activity is increased in Alzheimer disease (2009), Clin. Chem., 55, 2171-2179.
[Garcia-Garcia 2009] Garcia-Garcia, H.M.; Serruys, P.W. Phospholipase A2 inhibitors (2009), Curr. Opin. Lipidol., 20, 327-332.
[Dharmappa 2010] Dharmappa, K.K.; Mohamed, R.; Shivaprasad, H.V.; Vishwanath, B.S. Genistein, a potent inhibitor of secretory phospholipase A2: a new insight in down regulation of inflammation (2010), Inflammopharmacology, 18, 25-31.
[Gubern 2008] Gubern, A.; Casas, J.; Barcelo-Torns, M.; Barneda, D.; de la Rosa, X.; Masgrau, R.; Picatoste, F.; Balsinde, J.; Balboa, M.A.; Claro, E. Group IVA phospholipase A2 is necessary for the biogenesis of lipid droplets (2008), J. Biol. Chem., 283, 27369-27382.
[Mouchlis 2010] Mouchlis, V.D.; Mavromoustakos, T.M.; Kokotos, G. Design of new secreted phospholipase A2 inhibitors based on docking calculations by modifying the pharmacophore segments of the FPL67047XX inhibitor (2010), J. Comput. Aided Mol. Des., 24, 107-115.
[Casas 2009] Casas, J.; Meana, C.; Esquinas, E.; Valdearcos, M.; Pindado, J.; Balsinde, J.; Balboa, M.A. Requirement of JNK-mediated phosphorylation for translocation of group IVA phospholipase A2 to phagosomes in human macrophages (2009), J. Immunol., 183, 2767-2774.
[Ayilavarapu 2010] Ayilavarapu, S.; Kantarci, A.; Fredman, G.; Turkoglu, O.; Omori, K.; Liu, H.; Iwata, T.; Yagi, M.; Hasturk, H.; Van Dyke, T.E. Diabetes-induced oxidative stress is mediated by Ca2+-independent phospholipase A2 in neutrophils (2010), J. Immunol., 184, 1507-1515.
[Meliton 2010] Meliton, A.Y.; Munoz, N.M.; Meliton, L.N.; Binder, D.C.; Osan, C.M.; Zhu, X.; Dudek, S.M.; Leff, A.R. Cytosolic group IVa phospholipase A2 mediates IL-8/CXCL8-induced transmigration of human polymorphonuclear leukocytes in vitro (2010), J. Inflamm., 7, 14.
[Burke 2009c] Burke, J.; Dennis, E. Phospholipase A2 structure/function, mechanism, and signaling (2009), J. Lipid Res., 50 Suppl, S237-S242.
[Dreiseitel 2009] Dreiseitel, A.; Korte, G.; Schreier, P.; Oehme, A.; Locher, S.; Hajak, G.; Sand, P.G. sPhospholipase A(2) is inhibited by anthocyanidins (2009), J. Neural Transm., 116, 1071-1077.
[Korotaeva 2010] Korotaeva, A.A.; Samoilova, E.V.; Piksina, G.F.; Prokazova, N.V. Oxidized phosphatidylcholine stimulates activity of secretory phospholipase A2 group IIA and abolishes sphingomyelin-induced inhibition of the enzyme (2010), Prostaglandins Other Lipid Mediat., 91, 38-41.
[Fonseca 2009] Fonseca, R.G.; Ferreira, T.L.; Ward, R.J. Refolding and purification of the human secreted group IID phospholipase A2 expressed as inclusion bodies in Escherichia coli (2009), Protein Expr. Purif., 67, 82-87.
[Nevalainen 2010] Nevalainen, T.J. 1-Cysteine peroxiredoxin: A dual-function enzyme with peroxidase and acidic Ca2+-independent phospholipase A2 activities (2010), Biochimie, 92, 638-644.
[Ghomashchi 2010] Ghomashchi, F.; Naika, G.S.; Bollinger, J.G.; Aloulou, A.; Lehr, M.; Leslie, C.C.; Gelb, M.H. Interfacial kinetic and binding properties of mammalian group IVB phospholipase A2 (cPLA2beta) and comparison with the other cPLA2 isoforms (2010), J. Biol. Chem., 285, 36100-36111.
[Madsen 2011] Madsen, J.J.; Linderoth, L.; Subramanian, A.K.; Andresen, T.L.; Peters, G.H. Secretory phospholipase A2 activity toward diverse substrates (2011), J. Phys. Chem. B, 115, 6853-6861.
[Qiu 2013] Qiu, S.; Lai, L. Tailoring the pH dependence of human non-pancreatic secretory phospholipase A2 by engineering surface charges (2013), Appl. Biochem. Biotechnol., 171, 1454-1464.
[Fonseca-Maldonado 2012] Fonseca-Maldonado, R.; Ferreira, T.L.; Ward, R.J. The bactericidal effect of human secreted group IID phospholipase A2 results from both hydrolytic and non-hydrolytic activities (2012), Biochimie, 94, 1437-1440.
[Hiraoka 2013] Hiraoka, M.; Okamoto, K.; Ohguro, H.; Abe, A. Role of N-glycosylation of human lysosomal phospholipase A2 for the formation of catalytically active enzyme (2013), J. Lipid Res., 54, 3098-3105.
[Xu 2012] Xu, S.; Pei, R.; Guo, M.; Han, Q.; Lai, J.; Wang, Y.; Wu, C.; Zhou, Y.; Lu, M.; Chen, X. Cytosolic phospholipase A2 gamma is involved in hepatitis C virus replication and assembly (2012), J. Virol., 86, 13025-13037.
[Duvernay 2015] Duvernay, M.T.; Matafonov, A.; Lindsley, C.W.; Hamm, H.E. Platelet lipidomic profiling novel insight into cytosolic phospholipase A2alpha activity and its role in human platelet activation (2015), Biochemistry, 54, 5578-5588 .
[Arnsmann 2017] Arnsmann, M.; Hanekamp, W.; Elfringhoff, A.S.; Lehr, M. Structure-activity relationship studies on 1-(2-oxopropyl)indole-5-carboxylic acids acting as inhibitors of cytosolic phospholipase A2. Effect of substituents at the indole 3-position on activity, solubility, and metabolic stability (2017), Eur. J. Med. Chem., 125, 1107-1114 .
[El Alaoui 2016] El Alaoui, M.; Soulere, L.; Noiriel, A.; Popowycz, F.; Khatib, A.; Queneau, Y.; Abousalham, A. A continuous spectrophotometric assay that distinguishes between phospholipase A1 and A2 activities (2016), J. Lipid Res., 57, 1589-1597 .
[Wang 2016] Wang, H.; Klein, M.G.; Snell, G.; Lane, W.; Zou, H.; Levin, I.; Li, K.; Sang, B.C. Structure of human GIVD cytosolic phospholipase A2 reveals insights into substrate recognition (2016), J. Mol. Biol., 428, 2769-2779 .
[Karkabounas 2015] Karkabounas, A.; Georgiadou, D.G.; Argitis, P.; Psycharis, V.; Nakos, G.; Kosmas, A.M.; Lekka, M.E. Immobilization of lipid substrates application on phospholipase A2 determination (2015), Lipids, 50, 1259-1271 .
[Dileep 2015] Dileep, K.V.; Remya, C.; Cerezo, J.; Fassihi, A.; Perez-Sanchez, H.; Sadasivan, C. Comparative studies on the inhibitory activities of selected benzoic acid derivatives against secretory phospholipase A2, a key enzyme involved in the inflammatory pathway (2015), Mol. Biosyst., 11, 1973-1979 .
[Mouchlis 2015] Mouchlis, V.D.; Bucher, D.; McCammon, J.A.; Dennis, E.A. Membranes serve as allosteric activators of phospholipase A2, enabling it to extract, bind, and hydrolyze phospholipid substrates (2015), Proc. Natl. Acad. Sci. USA, 112, E516-E525 .
[Althaus 2016] Althaus, J.; Hake, T.; Hanekamp, W.; Lehr, M. 1-(5-Carboxyindazol-1-yl)propan-2-ones as dual inhibitors of cytosolic phospholipase A2? and fatty acid amide hydrolase bioisosteric replacement of the carboxylic acid moiety (2016), J. Enzyme Inhib. Med. Chem., 31, 131-140 .